Pathway: pyridoxine 5'-phosphate biosynthesis
Organism: Burkholderia ambifaria (strain ATCC BAA-244 / DSM 16087 / CCUG 44356 / LMG 19182 / AMMD) (Burkholderia cepacia (strain AMMD))

Class: Cofactor biosynthesis

Sub-pathway: pyridoxine 5'-phosphate from D-erythrose 4-phosphate
Step 3 of 5: Phosphoserine aminotransferase, gene serC (Bamb_0918), UniProt Q0BH96, EC 2.6.1.52
  O-phospho-L-serine + 2-oxoglutarate = 3-phosphooxypyruvate + L-glutamate [RHEA:14329]
  4-(phosphooxy)-L-threonine + 2-oxoglutarate = (R)-3-hydroxy-2-oxo-4-phosphooxybutanoate + L-glutamate [RHEA:16573]
  Cofactors: pyridoxal 5'-phosphate
  Location: Cytoplasm
  Evidence for the pathway: by sequence model
